Signalling family: CLDN signalling
Organism: Homo sapiens
Source: CellChatDB v2

Ligand -> receptor pairs (+ joins subunits):
- CLDN11 -> CLDN11 (cell-cell contact; KEGG: hsa04514)
- CLDN1 -> CLDN1 (cell-cell contact; PMID 31942240)
- CLDN2 -> CLDN2 (cell-cell contact; PMID 31942240)
- CLDN3 -> CLDN3 (cell-cell contact; PMID 31942240)

Ligand-side genes: CLDN1 (Claudin-1); CLDN11 (Claudin-11); CLDN2 (Claudin-2); CLDN3 (Claudin-3)
Receptor genes: CLDN1 (Claudin-1); CLDN11 (Claudin-11); CLDN2 (Claudin-2); CLDN3 (Claudin-3)